EC 1.3.8.13: crotonobetainyl-CoA reductase

Reaction catalysed:
- 4-(trimethylamino)butanoyl-CoA + oxidized [electron-transfer flavoprotein] + H(+) = crotonobetainyl-CoA + reduced [electron-transfer flavoprotein]
Comments:
- The enzyme has been purified from the bacterium Escherichia coli O44 K74, in which it forms a complex with EC 2.8.3.21.
- The electron donor is believed to be an electron-transfer flavoprotein (ETF) encoded by the fixA and fixB genes.
Class: Oxidoreductases (EC 1.-.-.-) > Acting on the CH-CH group of donors (EC 1.3.-.-) > With a flavin as acceptor (EC 1.3.8.-)
Rhea reactions: 4-(trimethylamino)butanoyl-CoA + oxidized [electron-transfer flavoprotein] + H(+) = crotonobetainyl-CoA + reduced [electron-transfer flavoprotein] (RHEA:51584)
Cofactors recorded on its proteins: FAD (44)
Pathways recorded on its proteins:
- Amine and polyamine metabolism; carnitine metabolism (44)

Swiss-Prot proteins (44 in 44 organisms):
- Citrobacter koseri (strain ATCC BAA-895 / CDC 4225-83 / SGSC4696): caiA (A8ALR4)
- Escherichia coli (strain 55989 / EAEC): caiA (B7L4G2)
- Escherichia coli (strain ATCC 8739 / DSM 1576 / NBRC 3972 / NCIMB 8545 / WDCM 00012 / Crooks): caiA (B1IRD7)
- Escherichia coli (strain K12 / DH10B): caiA (B1XBG4)
- Escherichia coli (strain K12 / MC4100 / BW2952): caiA (C4ZPW5)
- Escherichia coli (strain K12): caiA (P60584)
- Escherichia coli (strain SE11): caiA (B6HYZ0)
- Escherichia coli (strain SMS-3-5 / SECEC): caiA (B1LFX2)
- Escherichia coli (strain UTI89 / UPEC): caiA (Q1RGF9)
- Escherichia coli O127:H6 (strain E2348/69 / EPEC): caiA (B7UI85)
- Escherichia coli O139:H28 (strain E24377A / ETEC): caiA (A7ZHD0)
- Escherichia coli O157:H7: caiA (P60586)
- Escherichia coli O157:H7 (strain EC4115 / EHEC): caiA (B5YYD3)
- Escherichia coli O17:K52:H18 (strain UMN026 / ExPEC): caiA (B7N7R4)
- Escherichia coli O1:K1 / APEC: caiA (A1A789)
- Escherichia coli O45:K1 (strain S88 / ExPEC): caiA (B7MAG2)
- Escherichia coli O6:H1 (strain CFT073 / ATCC 700928 / UPEC): caiA (P60585)
- Escherichia coli O6:K15:H31 (strain 536 / UPEC): caiA (Q0TLV0)
- Escherichia coli O7:K1 (strain IAI39 / ExPEC): caiA (B7NHE3)
- Escherichia coli O8 (strain IAI1): caiA (B7M0D6)
- Escherichia coli O81 (strain ED1a): caiA (B7MNP6)
- Escherichia coli O9:H4 (strain HS): caiA (A7ZVY9)
- Escherichia fergusonii (strain ATCC 35469 / DSM 13698 / CCUG 18766 / IAM 14443 / JCM 21226 / LMG 7866 / NBRC 102419 / NCTC 12128 / CDC 0568-73): caiA (B7LWN0)
- Proteus mirabilis (strain HI4320): caiA (B4EY23)
- Proteus sp. (strain LE138): caiA (Q8GB20)
- Salmonella agona (strain SL483): caiA (B5F752)
- Salmonella arizonae (strain ATCC BAA-731 / CDC346-86 / RSK2980): caiA (A9MQH5)
- Salmonella choleraesuis (strain SC-B67): caiA (Q57TI8)
- Salmonella dublin (strain CT_02021853): caiA (B5FHG7)
- Salmonella enteritidis PT4 (strain P125109): caiA (B5R1R2)
- Salmonella gallinarum (strain 287/91 / NCTC 13346): caiA (B5RGA6)
- Salmonella heidelberg (strain SL476): caiA (B4TIH2)
- Salmonella newport (strain SL254): caiA (B4T6J8)
- Salmonella paratyphi A (strain AKU_12601): caiA (B5BL57)
- Salmonella paratyphi A (strain ATCC 9150 / SARB42): caiA (Q5PIN6)
- Salmonella paratyphi B (strain ATCC BAA-1250 / SPB7): caiA (A9MYJ9)
- Salmonella paratyphi C (strain RKS4594): caiA (C0Q4L5)
- Salmonella schwarzengrund (strain CVM19633): caiA (B4TWR6)
- Salmonella typhi: caiA (Q8Z9L2)
- Salmonella typhimurium (strain LT2 / SGSC1412 / ATCC 700720): caiA (Q8ZRX2)
- Shigella dysenteriae serotype 1 (strain Sd197): caiA (Q32K58)
- Shigella flexneri: caiA (P60587)
- Shigella flexneri serotype 5b (strain 8401): caiA (Q0T8F5)
- Shigella sonnei (strain Ss046): caiA (Q3Z5W9)
